GbcB glycine betaine catabolism protein; GbcB (gbcB, PA5411); also called gbcB

Organism: Pseudomonas aeruginosa PAO1
Location: Cytoplasmic
General function: oxidation-reduction process, glycine betaine catabolic process
Specific function: 2 iron, 2 sulfur cluster binding, electron carrier activity, iron-sulfur cluster binding, oxidoreductase activity

Gene Ontology
Function: 2 iron, 2 sulfur cluster binding; electron carrier activity; iron-sulfur cluster binding; oxidoreductase activity
Process: oxidation-reduction process; glycine betaine catabolic process